Relations of Homo sapiens CHRM2 in PhosphoSitePlus, through Pathway Commons

CHRM2 has its phosphorylation controlled by GRK2 [PMID 8119296, 9162044, 22275358].